TED1 (SGD:S000001301)
GO-CAM causal activity model. Organism: Saccharomyces cerevisiae S288C.

Annotated activities:
- TED1 acts in endoplasmic reticulum to Golgi vesicle-mediated transport [genetic interaction: PMID 17989219]
- TED1 has no recorded molecular function [no data found: GO_REF:0000015]
Other statements:
- TED1 (located in endoplasmic reticulum) [high throughput direct assay: PMID 26928762]